Organism: Homo sapiens

Subunits:
Probable ATP-dependent RNA helicase DDX20 (DDX20, UniProt Q9UHI6), EC 3.6.4.13. The SMN complex plays an essential role in spliceosomal snRNP assembly in the cytoplasm and is required for pre-mRNA splicing in the nucleus. It may also play a role in the metabolism of snoRNPs.
Gem-associated protein 4 (GEMIN4, UniProt P57678). The SMN complex plays a catalyst role in the assembly of small nuclear ribonucleoproteins (snRNPs), the building blocks of the spliceosome. Thereby, plays an important role in the splicing of cellular pre-mRNAs. Most spliceosomal snRNPs contain a common set of Sm proteins SNRPB, SNRPD1, SNRPD2, SNRPD3, SNRPE, SNRPF and SNRPG that assemble in a heptameric protein ring on the Sm site of the small nuclear RNA to form the core snRNP. In the cytosol, the Sm proteins SNRPD1, SNRPD2, SNRPE, SNRPF and SNRPG are trapped in an inactive 6S pICln-Sm complex by the chaperone CLNS1A that controls the assembly of the core snRNP. Dissociation by the SMN complex of CLNS1A from the trapped Sm proteins and their transfer to an SMN-Sm complex triggers the assembly of core snRNPs and their transport to the nucleus.
Serine/threonine-protein phosphatase 4 catalytic subunit (PPP4C, UniProt P60510), EC 3.1.3.16. Protein phosphatase that is involved in many processes such as microtubule organization at centrosomes, maturation of spliceosomal snRNPs, apoptosis, DNA repair, tumor necrosis factor (TNF)-alpha signaling, activation of c-Jun N-terminal kinase MAPK8, regulation of histone acetylation, DNA damage checkpoint signaling, NF-kappa-B activation and cell migration. The PPP4C-PPP4R1 PP4 complex may play a role in dephosphorylation and regulation of HDAC3. The PPP4C-PPP4R2-PPP4R3A PP4 complex specifically dephosphorylates H2AFX phosphorylated on Ser-140 (gamma-H2AFX) generated during DNA replication and required for DNA double strand break repair. Dephosphorylates NDEL1 at CDK1 phosphorylation sites and negatively regulates CDK1 activity in interphase (By similarity). In response to DNA damage, catalyzes RPA2 dephosphorylation, an essential step for DNA repair since it allows the efficient RPA2-mediated recruitment of RAD51 to chromatin.
Serine/threonine-protein phosphatase 4 regulatory subunit 2 (PPP4R2, UniProt Q9NY27). Regulatory subunit of serine/threonine-protein phosphatase 4 (PP4). May regulate the activity of PPP4C at centrosomal microtubule organizing centers. Its interaction with the SMN complex leads to enhance the temporal localization of snRNPs, suggesting a role of PPP4C in maturation of spliceosomal snRNPs. The PPP4C-PPP4R2-PPP4R3A PP4 complex specifically dephosphorylates H2AFX phosphorylated on 'Ser-140' (gamma-H2AFX) generated during DNA replication and required for DNA double strand break repair. Mediates RPA2 dephosphorylation by recruiting PPP4C to RPA2 in a DNA damage-dependent manner. RPA2 dephosphorylation is required for the efficient RPA2-mediated recruitment of RAD51 to chromatin following double strand breaks, an essential step for DNA repair.

Enzyme or complex: PPP4C-PPP4R2-Gemin3-Gemin4 complex